Organism: Saccharomyces cerevisiae S288C
Source: Gene Ontology annotations (SGD)

Targets (2):
- MCD1 (S000002161), kleisin alpha: target of cysteine-type endopeptidase activity, direct assay, PMID 11081625
- REC8 (S000006211), Rec8p: target of cysteine-type endopeptidase activity, direct assay, during or as part of meiosis II, PMID 11081626; target of cysteine-type endopeptidase activity, mutant phenotype, during or as part of meiosis II, PMID 11081626

Protein: ESP1
Regulator gene: S000003330, separase
